Reaction: ATP + D-Talose <-> ADP + D-Talose 6-phosphate (SABIO-RK)

Rattus norvegicus: hexokinase (EC 2.7.1.1), Hk3 (P27926), Hk2 (P27881). Source: Substrate specificity of hexokinases (PMID 13758791).
  ATP + D-Talose => ADP + D-Talose 6-phosphate; tissue intestine; rate law Michaelis-Menten; pH 7.4, 30 °C; concentration(ATP) 0.002 M, Km(D-Talose) 0.002 M
  ATP + D-Talose => D-Talose 6-phosphate + ADP; tissue kidney; rate law Michaelis-Menten; pH 7.4, 30 °C; Km(D-Talose) 0.017 M, concentration(ATP) 0.002 M